WWC1 (WW and C2 domain containing 1)
Signalling relations curated in SPIKE. Organism: Homo sapiens.

Interacts with: LRIF1 (Y2H) [PMID 16169070]; RIF1 (Y2H) [PMID 17145710]; TNIK (Y2H) [PMID 17145710]; FAM219A (Y2H) [PMID 16169070, 17145710]; CDC73 (Y2H) [PMID 16169070]; YWHAZ [PMID 15161933]; AIFM1 (Y2H) [PMID 16169070, 17145710]